Pathway figure: Combining Genome-Wide Gene Expression Analysis (RNA-seq) and a Gene Editing Platform (CRISPR-Cas9) to Uncover the Selectively Pro-oxidant Activity of Aurone Compounds Against Candida albicans
Paper: Combining Genome-Wide Gene Expression Analysis (RNA-seq) and a Gene Editing Platform (CRISPR-Cas9) to Uncover the Selectively Pro-oxidant Activity of Aurone Compounds Against Candida albicans. Fatmah M. Alqahtani, et al. Front Microbiol. 2021;12:708267. PMC8319688, F4
Possible Homo sapiens genes, matched automatically to the figure's text: TPK1, PCK1, TPI1, PGM2, GPD2, GLG1, ADH4, ADH5, CYS1

Caption: Visualization of the impact of aurone treatment on the central metabolism of significantly enriched KEGG pathways. The changes in gene expression in central carbon and sulfur metabolic pathways in response to SH1009 (A) and SH9051 (B) treatments. Detected genes are colored based on their values of log fold change, green and red colors indicate down- and up-regulated genes, respectively; a gray color indicates undetected genes. Pathway annotations and gene names are customized from different studies on C. albicans or based on their homology in S. cerevisiae and created with BioRender.com. Stars indicate genes that are directly activated by the major transcriptional activators Tye7p for carbon metabolism and Met4p for sulfur metabolism.
